Curated chemical-gene interactions, Comparative Toxicogenomics Database
Organism: Rattus norvegicus

The compound results in increased activity of protein:
- Nqo1 (PMID 9176741)

Compound: benzo(f)quinoline (MeSH C039108)
